GRK2 (adrenergic, beta, receptor kinase 1)
Signalling relations curated in SPIKE. Organism: Homo sapiens.

Downstream: GRK2 activates (+) SMO by phosphorylation [Chen 2004, PMID 15618519]
Interacts with: UBC (IP) [PMID 17006543]; GIT1 (IP) [PMID 18369319]; PRKCB (IP) [PMID 16189514]; NCS1 (IP) [PMID 16189514]; RCVRN (IP) [PMID 16713569]; MDM2 (IP) [PMID 17006543]; EGFR [PMID 15620700, 18463167]; ARRB1 (IP) [PMID 16189514]; GIT2 (IP) [PMID 16189514]; SRC (IP) [PMID 16189514]; PDCL (IP) [PMID 16189514]; PEBP1 (IP) [PMID 16189514]; CAV1 (IP) [PMID 16189514]